EC 2.3.1.243: acyl-Kdo2-lipid IVA acyltransferase

Reaction catalysed:
- an alpha-Kdo-(2->4)-alpha-Kdo-(2->6)-(acyl)-lipid IVA + a fatty acyl-[ACP] = an alpha-Kdo-(2->4)-alpha-Kdo-(2->6)-lipid A + holo-[ACP]
Other names: acyl-Kdo2-lipid IVA myristoyltransferase; myristoyl-[acyl-carrier protein]:alpha-Kdo-(2->4)-alpha-Kdo-(2->6)-(dodecanoyl)-lipid IVA O-myristoyltransferase
Comments:
- The enzyme is involved in the biosynthesis of the phosphorylated outer membrane glycolipid lipid A.
- It transfers an acyl group to the 3-O position of the 3R-hydroxyacyl already attached at the 2-O position of the non-reducing glucosamine molecule.
- The enzyme from the bacterium Escherichia coli is specific for myristoyl (C14) acyl groups, giving the enzyme its previous accepted name.
- However, enzymes from different species accept highly variable substrates.
Class: Transferases (EC 2.-.-.-) > Acyltransferases (EC 2.3.-.-) > Transferring groups other than amino-acyl groups (EC 2.3.1.-)
Rhea reactions: alpha-Kdo-(2->4)-alpha-Kdo-(2->6)-(dodecanoyl)-lipid IVA (E. coli) + tetradecanoyl-[ACP] = alpha-Kdo-(2->4)-alpha-Kdo-(2->6)-lipid A (E. coli) + holo-[ACP] (RHEA:28438); an alpha-Kdo-(2->4)-alpha-Kdo-(2->6)-(acyl)-lipid IVA + a fatty acyl-[ACP] = an alpha-Kdo-(2->4)-alpha-Kdo-(2->6)-lipid A + holo-[ACP] (RHEA:69400)
Pathways recorded on its proteins:
- Glycolipid biosynthesis; KDO(2)-lipid A biosynthesis; KDO(2)-lipid A from CMP-3-deoxy-D-manno-octulosonate and lipid IV(A) (4)
- Bacterial outer membrane biogenesis; lipopolysaccharide biosynthesis (4)

Swiss-Prot proteins (4 in 3 organisms):
- Escherichia coli (strain K12): lpxM (P24205)
- Haemophilus influenzae (strain ATCC 51907 / DSM 11121 / KW20 / Rd): lpxM (P44567)
- Shigella flexneri: lpxM1 (P59198), lpxM2 (O06659)
